An enzyme

Reaction:
* ATP + L-glutamate + tRNAGlx = AMP + diphosphate + L-glutamyl-tRNAGlx

Reactions in KEGG:
* tRNA(Glu) + L-Glutamate + ATP <=> L-Glutamyl-tRNA(Glu) + Diphosphate + AMP (R05578)
* ATP + L-Glutamate + tRNA(Gln) <=> AMP + Diphosphate + L-Glutamyl-tRNA(Gln) (R03651)

Substrates:
* ATP; L-glutamate; tRNAGlx

Products:
* AMP; diphosphate; L-glutamyl-tRNAGlx

Pathways:
* Aminoacyl-tRNA biosynthesis (map00970)
* Metabolic pathways (map01100)

The enzyme described above: glutamate---tRNAGln ligase
EC 6.1.1.24
Class: Ligases > Forming carbon-oxygen bonds > Ligases forming aminoacyl-tRNA and related compounds
Systematic name: L-glutamate:tRNAGlx ligase (AMP-forming)
Also called: nondiscriminating glutamyl-tRNA synthetase

Comment:
* When this enzyme acts on tRNAGlu, it catalyses the same reaction as EC 6.1.1.17, glutamate---tRNA ligase. It has, however, diminished discrimination, so that it can also form glutamyl-tRNAGln. This relaxation of specificity has been found to result from the absence of a loop in the tRNA that specifically recognizes the third position of the anticodon [1]. This accounts for the ability of this enzyme in, for example, Bacillus subtilis, to recognize both tRNA1Gln (UUG anticodon) and tRNAGlu (UUC anticodon) but not tRNA2Gln (CUG anticodon). The ability of this enzyme to recognize both tRNAGlu and one of the tRNAGln isoacceptors derives from their sharing a major identity element, a hypermodified derivative of U34 (5-methylaminomethyl-2-thiouridine). The glutamyl-tRNAGln is not used in protein synthesis until it is converted by EC 6.3.5.7, glutaminyl-tRNA synthase (glutamine-hydrolysing), into glutaminyl-tRNAGln.

Orthologs:
* nondiscriminating glutamyl-tRNA synthetase (gltX, K09698)

History:
* EC 6.1.1.24 created 2002

References:
* Ibba M and Soll D. Aminoacyl-tRNA synthesis. Annu Rev Biochem 69:617-50 (2000) PMID:10966471
* Schmitt E et al. Crystal structure of aspartyl-tRNA synthetase from Pyrococcus kodakaraensis KOD: archaeon specificity and catalytic mechanism of adenylate formation. EMBO J 17:5227-37 (1998) PMID:9724658
* Kim SI and Soll D. Major identity element of glutamine tRNAs from Bacillus subtilis and Escherichia coli in the reaction with B. subtilis glutamyl-tRNA synthetase. Mol Cells 8:459-65 (1998) PMID:9749534
